Biosynthetic pathway for the capuramycin-type nucleoside antibiotics
Biosynthetic and Synthetic Strategies for Assembling Capuramycin-Type Antituberculosis Antibiotics. Ashley L. Biecker, et al. Molecules. 2019 Feb;24(3):433. PMC6384614, F5

Biosynthetic pathway for the capuramycin-type nucleoside antibiotics. (A) Biosynthetic pathway leading to uridine-5′-carboxamide (CarU). αKG, α-ketoglutarate; UA, uridine-5′-aldehyde; PLP, pyridoxal 5′-phosphate; GlyU, 5′-C-glycyluridine. (B) Proposed biosynthetic pathway leading to the 4,5-dehydro-d-manno-pyranuronate component. (C) Biosynthetic pathway leading to the formation and attachment of the l-aminocaprolactam (l-ACL). (D) Group transfer reactions that occur after the assembly of the signature capuramycin scaffold.

Text mining of the figure suggests these Homo sapiens genes: LIPK, CAPG, CAPS, APP
